Pathway figure: Neurofibromatosis type 2
Paper: Neurofibromatosis type 2. Ashok R Asthagiri, et al. Lancet. ;373(9679):1974-1986. PMC4748851, Figure 2
Text mining of the figure suggests these Homo sapiens genes: CD44, EGFR, RHO, CDC42, EIF3C, RALGDS

Caption: (A) Merlin isoform I has three structural regions: a tri-lobed aminoterminal protein 4·1-ezrin-radixin-moesin (FERM) domain, an α helical domain, and a carboxyterminal domain. PKA=cAMP dependent protein kinase A. PAK=p21-activated kinases. MYPT-1-PP1 δ=myosin phosphatase-1 protein phosphatase-1. ser518=serine-518. (B) Active state of merlin. In this state, merlin mediates its tumour suppressor activity through the downstream regulation of various mitogenic intracellular signalling pathways. Most important of these activities is its effects on the phosphoinositide-3 kinase (PI3K)-signalling pathway (PI3K–Akt–MTOR) and the mitogen-activated protein kinase (MAPK) signalling pathway (Ras–Raf–MEK–ERK). EGFR=endothelial growth factor receptor. PIKE-L=phosphatidylinositol 3-kinase enhancer long form. eiF3c=eukaryotic initiation factor 3 subunit c. TRBP=transactivation responsive RNA binding proteins. RalGDS=Ral guanine-nucleotide dissociation stimulator. Rho GTPases=Rho guanosine triphosphatases. N-WASP=Neuronal Wiskott-Aldrich syndrome protein.
